Reaction: 1D-myo-inositol 1,3,4-trisphosphate + H2O = 1D-myo-inositol 1,3-bisphosphate + phosphate
Mass and charge balanced.

The same reaction in each source database:
- BiGG: Phosphate + 1D-myo-Inositol 1,3-bisphosphate = H2O H2O + 1D-myo-Inositol 1,3,4-trisphosphate
- KEGG: 1D-myo-Inositol 1,3,4-trisphosphate + H2O <=> D-myo-Inositol 1,3-bisphosphate + Orthophosphate
- MetaCyc: D-myo-inositol (1,3,4)-trisphosphate + H2O => D-myo-inositol (1,3)-bisphosphate + phosphate
- Rhea: 1D-myo-inositol 1,3,4-trisphosphate + H2O = 1D-myo-inositol 1,3-bisphosphate + phosphate
- ModelSEED: H2O + Inositol 1,3,4-trisphosphate = Phosphate + Inositol 1,3-bisphosphate
- VMH: Water + 1D-myo-inositol 1,3,4-trisphosphate(6-) => hydrogenphosphate + 1D-myo-Inositol 1,3-bisphosphate

Names: Inositol-1,3,4-trisphosphate 4-phosphatase; 1D-myo-inositol 1,3,4-trisphosphate 4-phosphohydrolase; inositol-1,3,4-trisphosphate 4-phosphatase; RXN-10959.c; phosphatidylinositol-3,4-bisphosphate 4-phosphatase
EC numbers: 3.1.3.66 (phosphatidylinositol-3,4-bisphosphate 4-phosphatase)
Source identifiers: BiGG MI134P4P, KEGG R10950, MetaCyc RXN-10959, Rhea 43392, ModelSEED rxn21261, VMH MI134P4P
MetaNetX MNXR188399
